Complex: SCAP-SREBF2 complex
Organism: Cricetulus griseus
Source: CORUM 5.0

Subunits:
- SCAP
- SREBF2